Dasatinib Inhibition of BCR-ABL (PW124513)

Organism: Homo sapiens
Category: Drug Action

Summary
Dasatinib is a tyrosine kinase inhibitor used to treat chronic myelogenous leukemia (CML), a cancer characterized by increased and unregulated growth of white blood cells in the bone marrow and the accumulation of these cells in the blood and acute lymphoblastic leukemia . The cause of CML pathophysiology is the BCR-ABL fusion protein - the result of a genetic abnormality known as the Philadelphia chromosome in which Abelson Murine Leukemia viral oncogene homolog 1 (ABL1) translocates within the Breakpoint Cluster Region (BCR) gene on chromosome 22. BCR-ABL is a cytoplasm-targeted constitutively active tyrosine kinase that activates several oncogenic pathways which promote increased cell proliferation and survival including the MAPK/ERK Pathway, the JAK-STAT Pathway, and the PI3K/Akt pathway. For greater detail, refer to the pathway titled BCR-ABL Action in CML Pathogenesis. Dasatinib is able to bind ABL with greater affinity than Imatinib (25-55 times more potent). It is therefore administered to patients with Imatinib resistance.

Proteins
Membrane protein

Genes in the diagram
GRB2, GAB2, SOS1, CRKL, CBL, STAT5A, JAK2, SKP2, CDKN1B, MTOR, RPS6KB1, BAD, BCL2L1, MDM2, TP53, MYC

Compounds and other labels in the diagram
Bafetinib; BCR-ABL1; Dasatinib; Inhibition; Proliferation; Protein

References
PMID 32289275, PMID 17853901, PMID 21098337, PMID 22156549, PMID 29126136